DCLRE1B: pathway-derived functional interactions
Reactome functional interaction network. Organism: Homo sapiens.

DCLRE1B is acted on by [expression control] MYC, RAD21.